Fbll1 (MGI:MGI:3034689)
Organism: Mus musculus
Type: Gene Ontology causal activity model

Annotated activities:
- Fbll1 acts causally upstream of or within blastocyst hatching [PMID 27869233]